Organism: Homo sapiens
Specific function: Insulin-regulated facilitative glucose transporter. Binds cytochalasin B in a glucose-inhibitable manner. Seems to be a dual-specific sugar transporter as it is inhibitable by fructose (By similarity).

Gene Ontology
Biological process: male meiosis I; insulin receptor signaling pathway; carbohydrate metabolic process; response to hypoxia
Cellular component: intracellular membrane-bounded organelle; cytoplasmic vesicle membrane; synaptic vesicle; integral to plasma membrane
Molecular function: glucose binding; glucose transmembrane transporter activity

Protein: Solute carrier family 2, facilitated glucose transporter member 8 (gene SLC2A8, UniProt Q9NY64, HMDBP11769, locus 9q33.3); also called Glucose transporter type 8, Glucose transporter type X1, GLUT-8